MNXR165695: monogalactosyldiacylglycerol synthase

Reaction: UDP (MNXM1102128) + H(+) (MNXM1) + a 1,2-diacyl-3-O-(beta-D-galactosyl)-sn-glycerol (MNXM741362) = UDP-alpha-D-galactose (MNXM1104754) + a 1,2-diacyl-sn-glycerol (MNXM1108364)
Mass and charge balanced.
Compounds:
- UDP (MNXM1102128; chebi:58223), C9H11N2O12P2, charge -3, SMILES O=C1C=CN([C@@H]2O[C@H](COP(=O)([O-])OP(=O)([O-])[O-])[C@@H](O)[C@H]2O)C(=O)N1
- H(+) (MNXM1; mnx:PROTON), H, charge 1, SMILES [H+]
- a 1,2-diacyl-3-O-(beta-D-galactosyl)-sn-glycerol (MNXM741362; chebi:17615), C11H16O10*2, charge 0, SMILES [*]C(=O)OC[C@H](CO[C@@H]1O[C@H](CO)[C@H](O)[C@H](O)[C@H]1O)OC([*])=O
- UDP-alpha-D-galactose (MNXM1104754; chebi:66914), C15H22N2O17P2, charge -2, SMILES O=C1C=CN([C@@H]2O[C@H](COP(=O)([O-])OP(=O)([O-])O[C@H]3O[C@H](CO)[C@H](O)[C@H](O)[C@H]3O)[C@@H](O)[C@H]2O)C(=O)N1
- a 1,2-diacyl-sn-glycerol (MNXM1108364; chebi:17815), C5H6O5*2, charge 0, SMILES [*]C(=O)OC[C@H](CO)OC([*])=O
EC numbers: 2.4.1.46 (monogalactosyldiacylglycerol synthase)

The same reaction in each source database:
- Rhea 14945: a 1,2-diacyl-sn-glycerol + UDP-alpha-D-galactose = a 1,2-diacyl-3-O-(beta-D-galactosyl)-sn-glycerol + UDP + H(+)
